SynGO synapse annotation of GRIN2D
Organism: Oryctolagus cuniculus
Type: Gene Ontology causal activity model
Rationale: Localisation in of NR2D in rod bipolar cells with immunostaining. The close association of NR2D-immunoreactive dendrites (arrowheads) and axon terminals (arrows) with synaptophysin is visualized in panel 2G. The area enclosed by the dotted rectangle is enlarged in panel H, to show that axonal endings have an intense NR2D staining in their membrane and are themselves filled with synaptophysin. Fig 3A) Volume rendering of a rod bipolar cell in a 12 μm section of a rabbit retina. By simulated fluorescence processing from a stack of 36 optical sections spaced by 0.5 μm, the three-dimensional architecture of the cell can be inferred with the shadows projected from a virtual light source. The image illustrates the different staining intensities of the dendrites in the OPL (arrowheads), the soma in the upper INL, the axon (arrows) and axon terminals in the IPL (open arrowheads).. Experimental description: rabbit: p.1110: Fig. 3. Subcellular distribution of NR2D subunit immunoreactivity in a rabbit rod bipolar cell. -- Highlighted 31 Aug 2017 G,H) Co-localization of NR2D and synapto- physin immunoreactivity in the dendrites and axon of a rabbit rod bipolar cell, depicted at higher magnification. Retinae were taken from adult rats (Sprague-Dawley) and rabbits (New Zealand albino, Institute of Laboratory

Annotated activities:
1. activity of GRIN2D [PMID 9174077]
   occurs in: presynaptic membrane (part of glutamatergic synapse (part of retina)) [PMID 9174077]

Gene products: GRIN2D